L-proline biosynthesis in Synechococcus sp. (strain ATCC 27144 / PCC 6301 / SAUG 1402/1) (Anacystis nidulans)

Class: Amino-acid biosynthesis

Sub-pathway: L-glutamate 5-semialdehyde from L-glutamate
Step 1 of 2: Glutamate 5-kinase, gene proB (syc1900_c), UniProt Q5N0T0, EC 2.7.2.11
  L-glutamate + ATP = L-glutamyl 5-phosphate + ADP [RHEA:14877]
  Location: Cytoplasm
  Evidence for the pathway: by sequence model
Step 2 of 2: Gamma-glutamyl phosphate reductase, gene proA (syc1833_c), UniProt Q5N0Z7, EC 1.2.1.41
  L-glutamate 5-semialdehyde + phosphate + NADP(+) = L-glutamyl 5-phosphate + NADPH + H(+) [RHEA:19541]
  Location: Cytoplasm
  Evidence for the pathway: by sequence model
